Curated chemical-gene interactions, Comparative Toxicogenomics Database
Organism: organism not stated

Interactions in context:
- the compound binds to and results in decreased activity of BDKRB2 protein (PMID 16473424)

Compound: B 4162 (MeSH C053748)
